Pathway: L-isoleucine degradation
Organism: Pongo abelii (Sumatran orangutan) (Pongo pygmaeus abelii)

Class: Amino-acid degradation

Member: Short/branched chain specific acyl-CoA dehydrogenase, mitochondrial, gene ACADSB, UniProt Q5RF40, EC 1.3.8.1, 1.3.8.5
  a short-chain 2,3-saturated fatty acyl-CoA + oxidized [electron-transfer flavoprotein] + H(+) => a short-chain (2E)-enoyl-CoA + reduced [electron-transfer flavoprotein] [RHEA:47196]
  2-methylbutanoyl-CoA + oxidized [electron-transfer flavoprotein] + H(+) => (2E)-2-methylbut-2-enoyl-CoA + reduced [electron-transfer flavoprotein] [RHEA:43780]
  (2S)-2-methylbutanoyl-CoA + oxidized [electron-transfer flavoprotein] + H(+) => (2E)-2-methylbut-2-enoyl-CoA + reduced [electron-transfer flavoprotein] [RHEA:48256]
  (2R)-2-methylbutanoyl-CoA + oxidized [electron-transfer flavoprotein] + H(+) => ethylacryloyl-CoA + reduced [electron-transfer flavoprotein] [RHEA:65296]
  2-methylpropanoyl-CoA + oxidized [electron-transfer flavoprotein] + H(+) => 2-methylpropenoyl-CoA + reduced [electron-transfer flavoprotein] [RHEA:44180]
  valproyl-CoA + oxidized [electron-transfer flavoprotein] + H(+) => (2E)-2-propylpent-2-enoyl-CoA + reduced [electron-transfer flavoprotein] [RHEA:65344]
  butanoyl-CoA + oxidized [electron-transfer flavoprotein] + H(+) => (2E)-butenoyl-CoA + reduced [electron-transfer flavoprotein] [RHEA:24004]
  hexanoyl-CoA + oxidized [electron-transfer flavoprotein] + H(+) => (2E)-hexenoyl-CoA + reduced [electron-transfer flavoprotein] [RHEA:43464]
  Cofactors: FAD
  Location: Mitochondrion matrix
  Evidence for the pathway: by similarity
